Organism: Streptococcus pyogenes serotype M1

Sub-pathway: D-ribose 5-phosphate from D-ribulose 5-phosphate (non-oxidative stage)
Step 1 of 1: Ribose-5-phosphate isomerase A, gene rpiA (SPy_0889), UniProt P66697, EC 5.3.1.6
  aldehydo-D-ribose 5-phosphate = D-ribulose 5-phosphate [RHEA:14657]
  Function: Catalyzes the reversible conversion of ribose-5-phosphate to ribulose 5-phosphate.
  Evidence for the pathway: by sequence model

Sub-pathway: D-glyceraldehyde 3-phosphate and beta-D-fructose 6-phosphate from D-ribose 5-phosphate and D-xylulose 5-phosphate (non-oxidative stage)
Step 2 of 3: Transaldolase, gene tal (SPy_1678), UniProt P66959, EC 2.2.1.2
  D-sedoheptulose 7-phosphate + D-glyceraldehyde 3-phosphate = D-erythrose 4-phosphate + beta-D-fructose 6-phosphate [RHEA:17053]
  Location: Cytoplasm
  Function: Transaldolase involved in the non-oxidative phase in the pentose phosphate pathway. Catalyzes the reversible conversion of sedoheptulose-7-phosphate and D-glyceraldehyde 3-phosphate into erythrose-4-phosphate and beta-D-fructose 6-phosphate. Transaldolase is important for the balance of metabolites in the pentose-phosphate pathway.
  Evidence for the pathway: by sequence model

Pathway: pentose phosphate pathway (carbohydrate degradation) in Streptococcus pyogenes serotype M1.
